MNXR107827: Ribitol-5-phosphate cytidylyltransferase

Reaction: CDP-L-ribitol (MNXM1092685) + diphosphate (MNXM11) = D-ribitol 5-phosphate (MNXM1092921) + CTP (MNXM1103718) + H(+) (MNXM1)
Mass and charge balanced.
Compounds:
- CDP-L-ribitol (MNXM1092685; chebi:57608), C14H23N3O15P2, charge -2, SMILES NC1=NC(=O)N([C@@H]2O[C@H](COP(=O)([O-])OP(=O)([O-])OC[C@@H](O)[C@@H](O)[C@@H](O)CO)[C@@H](O)[C@H]2O)C=C1
- diphosphate (MNXM11; chebi:33019), HO7P2, charge -3, SMILES [H]OP(=O)([O-])OP(=O)([O-])[O-]
- D-ribitol 5-phosphate (MNXM1092921; chebi:57695), C5H11O8P, charge -2, SMILES O=P([O-])([O-])OC[C@@H](O)[C@@H](O)[C@@H](O)CO
- CTP (MNXM1103718; chebi:37563), C9H12N3O14P3, charge -4, SMILES NC1=NC(=O)N([C@@H]2O[C@H](COP(=O)([O-])OP(=O)([O-])OP(=O)([O-])[O-])[C@@H](O)[C@H]2O)C=C1
- H(+) (MNXM1; mnx:PROTON), H, charge 1, SMILES [H+]
EC numbers: 2.7.7.40 (D-ribitol-5-phosphate cytidylyltransferase)

The same reaction in each source database:
- BiGG RIBCT (Ribitol-5-phosphate cytidylyltransferase): Diphosphate + CDP-ribitol = CTP C9H12N3O14P3 + H+ + D-ribitol 5-phosphate
- KEGG R02921 (CTP:D-ribitol-5-phosphate cytidylyltransferase): CTP + D-Ribitol 5-phosphate <=> Diphosphate + CDP-ribitol
- MetaCyc 2.7.7.40-RXN: CTP + D-ribitol 5-phosphate + H+ => CDP-ribitol + diphosphate
- Rhea 12456: D-ribitol 5-phosphate + CTP + H(+) = CDP-L-ribitol + diphosphate
- SABIO-RK 2780: CTP + D-Ribitol 5-phosphate = Diphosphate + CDPribitol
- ModelSEED rxn02089 (CTP:D-ribitol-5-phosphate cytidylyltransferase; CDP ribitol pyrophosphorylase; D-ribitol-5-phosphate cytidylyltransferase; R02921; cytidine diphosphate ribitol pyrophosphorylase; cytidine diphosphoribitol pyrophosphorylase; ribitol 5-phosphate cytidylyltransferase): CTP + Ribitol 5-phosphate = PPi + CDP-ribitol
